Mechanisms of natural products against cardiovascular diseases
Antioxidant Food Components for the Prevention and Treatment of Cardiovascular Diseases: Effects, Mechanisms, and Clinical Studies. Dan-Dan Zhou, et al. Oxid Med Cell Longev. 2021;2021:6627355. PMC7864729, F1

The mechanisms of natural products against cardiovascular diseases. Natural products could stimulate the activity of endothelial nitric oxide synthase (eNOS) and promote the release of nitric oxide (NO) to lower blood pressure; they can also inhibit the activity of angiotensin-1 converting enzyme (ACE) and decrease angiotensin-1 and renin to lower blood pressure. Natural products could promote the activities of antioxidant enzymes, like superoxide dismutase (SOD), catalase (CAT), glutathione reductase (GR), and glutathione peroxidase (GPx), and decrease the concentration of peroxidative products, like malondialdehyde (MDA) and protein carbonyls (PC), to ameliorate oxidative stress. Through the nuclear factor-kappa B (NF-κβ) signaling pathway, natural products could decrease levels of inflammatory markers, like tumor necrosis factor-α (TNF-α), interleukin-6 (IL-6), interleukin-10 (IL-10), and vascular cell adhesion molecule-1 (VCAM-1), to mitigate inflammation. Natural products could decrease the levels of total cholesterol (TC), triglyceride (TG), and low-density lipid protein cholesterol (LDL-C) and increase the level of high-density lipid protein cholesterol (HDL-C) to improve lipid profile. Natural products could increase the abundance of beneficial bacteria, like Bacteroides, and decrease the abundance of harmful bacteria, like Firmicutes and Proteobacteria, to regulate gut microbiota.
